Megalanecephaly Polymicrogyria-Polydactyly Hydrocephalus Syndrome
Organism: Homo sapiens
Source: DisGeNet, disease

Members (4):
1. AKT3, CCND2, PIK3CA, PIK3R2